Tnfsf10: innate immunity interactions
Curated in InnateDB. Organism: Mus musculus.

- Stat4 interacts with Tnfsf10 (transcriptional regulation; Tnfsf10 dna). chromatin immunoprecipitation array, CD4-positive helper T cell, PMID 19710469